Curated chemical-gene interactions, Comparative Toxicogenomics Database
Organism: organism not stated

Interactions in context:
- APP protein alternative form results in decreased abundance of the compound (PMID 10222124)
- [[GUCY1A1 protein binds to GUCY1B1 protein] which results in increased metabolism of Guanosine Triphosphate] which results in increased chemical synthesis of the compound (PMID 19895661)
- [[GUCY1A2 protein binds to GUCY1B1 protein] which results in increased metabolism of Guanosine Triphosphate] which results in increased chemical synthesis of the compound (PMID 19895661)
- 1H-(1,2,4)oxadiazolo(4,3-a)quinoxalin-1-one inhibits the reaction [[manganese chloride co-treated with IFNG protein co-treated with TNF protein] results in increased abundance of the compound] (PMID 18335517)
- [IFNG protein co-treated with TNF protein] results in increased abundance of the compound (PMID 18335517)
- [manganese chloride co-treated with IFNG protein co-treated with TNF protein] results in increased abundance of the compound (PMID 18335517)
- NPPA protein results in increased secretion of the compound (PMID 9874809)
- OXT protein promotes the reaction [NPPA protein results in increased secretion of the compound] (PMID 9874809)
- [NPR1 protein results in increased metabolism of Guanosine Triphosphate] which results in increased chemical synthesis of the compound (PMID 19393286)
- [OXT protein affects the activity of OXTR protein] which results in increased abundance of the compound (PMID 9874809)
- OXT protein promotes the reaction [Nitric Oxide results in increased abundance of the compound] (PMID 9874809)
- 2-(3,4-dimethoxybenzyl)-7-(1-(1-hydroxyethyl)-4-phenylbutyl)-5-methylimidazo(5,1-f)(1,2,4)triazin-4 (3H)-one inhibits the reaction [PDE2A protein results in increased hydrolysis of the compound] (PMID 19684253)
- 9-(2-hydroxy-3-nonyl)adenine inhibits the reaction [PDE2A protein results in increased hydrolysis of the compound] (PMID 19684253)
- PDE2A protein results in increased hydrolysis of the compound (PMID 19684253)
- [ginsenoside Rg5 results in decreased activity of PDE5A protein] which results in decreased degradation of the compound (PMID 29298510)
- [ginsenoside Rh4 results in decreased activity of PDE5A protein] which results in decreased degradation of the compound (PMID 29298510)
- [ginsenoside Rk1 results in decreased activity of PDE5A protein] which results in decreased degradation of the compound (PMID 29298510)
- [ginsenoside Rk3 results in decreased activity of PDE5A protein] which results in decreased degradation of the compound (PMID 29298510)
- [Sildenafil Citrate binds to and results in decreased activity of PDE5A protein] which results in increased abundance of the compound (PMID 11444498)
- [Sildenafil Citrate results in decreased activity of PDE5A protein] which results in increased abundance of the compound (PMID 18369062)

Effects on cell and tissue processes:
- the compound results in decreased positive regulation of cyclic-nucleotide phosphodiesterase activity (PMID 3036157)
- Nicergoline inhibits the reaction [the compound results in decreased positive regulation of cyclic-nucleotide phosphodiesterase activity] (PMID 3036157)
- the compound affects the reaction [NPPA protein results in increased renal sodium excretion], in Urine (PMID 9874809)
- the compound affects the reaction [OXT protein results in increased renal sodium excretion], in Urine (PMID 9874809)
- [OXT protein promotes the reaction [Nitric Oxide results in increased abundance of the compound]] which results in increased renal sodium excretion, in Urine (PMID 9874809)
- [OXT protein promotes the reaction [NPPA protein results in increased secretion of the compound]] which results in increased renal sodium excretion, in Urine (PMID 9874809)
- the compound affects vasodilation, in Blood Vessels (PMID 12546077)
- Halothane inhibits the reaction [KNG1 protein alternative form promotes the reaction [the compound results in increased vasodilation]], in Lung, Blood Vessels (PMID 1328139)
- KNG1 protein alternative form promotes the reaction [the compound results in increased vasodilation], in Lung, Blood Vessels (PMID 1328139)
- [[Sildenafil Citrate results in decreased activity of PDE5A protein] which results in increased abundance of the compound] which results in increased vasodilation (PMID 18369062)

Compound: Cyclic GMP (MeSH D006152)
